Organism: Homo sapiens
Source: PhosphoSitePlus regulatory sites

Modified sites with a known effect (4):
- S339 phosphorylation: FQLQRLVsTMSKYYN | domain Arfaptin | function: molecular association, regulation | protein binding: GluR2 (induced) | note: S415  was essential for binding to GluA2 | PMID 26472923
- S342 phosphorylation: QRLVSTMsKYYNDCY | domain Arfaptin | function: molecular association, regulation | protein binding: GluR2 (induced) | note: S415  was essential for binding to GluA2 | PMID 26472923
- S411 phosphorylation: GPLDKGGsWCDS___ | function: molecular association, regulation | protein binding: GluR2 (induced) | note: S415  was essential for binding to GluA2 | PMID 26472923
- S415 phosphorylation: KGGSWCDs_______ | function: molecular association, regulation | protein binding: GluR2 (induced) | note: S415  was essential for binding to GluA2 | PMID 26472923

Protein: PICK1 (protein interacting with PRKCA 1)
Protein type: Adaptor/scaffold; Cell development/differentiation; Ligand, receptor tyrosine kinase
UniProt: Q9NRD5
